Curated chemical-gene interactions, Comparative Toxicogenomics Database
Organism: Mesocricetus auratus

The compound results in increased activity of protein:
- GPX1 (PMID 11181109)

Compound: Dibutyl Phthalate (MeSH D003993)
